# hsa-miR-550a-3p

Organism: Homo sapiens
Source: DIANA-TarBase

Experimentally supported targets (48):
- TMEM39B (transmembrane protein 39B)
- TJAP1 (tight junction associated protein 1)
- MEIS2 (Meis homeobox 2)
- ST8SIA6 (ST8 alpha-N-acetyl-neuraminide alpha-2,8-sialyltransferase 6)
- ATXN7L3B (ataxin 7 like 3B)
- SRGN (serglycin)
- AREL1 (apoptosis resistant E3 ubiquitin protein ligase 1)
- ZNF770 (zinc finger protein 770)
- SLC25A13 (solute carrier family 25 member 13)
- DNAL1 (dynein axonemal light chain 1)
- TMEM131L (transmembrane 131 like)
- DNAJA3 (DnaJ heat shock protein family (Hsp40) member A3)
- QSER1 (glutamine and serine rich 1)
- FEM1B (fem-1 homolog B)
- HOMER2 (homer scaffold protein 2)
- TSR2 (TSR2 ribosome maturation factor)
- DSG2 (desmoglein 2)
- ZFHX3 (zinc finger homeobox 3)
- SPARC (secreted protein acidic and cysteine rich)
- NT5C3A (5'-nucleotidase, cytosolic IIIA)
- TSN (translin)
- ZNF83 (zinc finger protein 83)
- SLC33A1 (solute carrier family 33 member 1)
- AFF4 (ALF transcription elongation factor 4)
- TC2N (tandem C2 domains, nuclear)
- DYNC2H1 (dynein cytoplasmic 2 heavy chain 1)
- DDX42 (DEAD-box helicase 42)
- NRCAM (neuronal cell adhesion molecule)
- ITGA2 (integrin subunit alpha 2)
- GCNT7 (glucosaminyl (N-acetyl) transferase family member 7)
- BTG2 (BTG anti-proliferation factor 2)
- RUBCN (rubicon autophagy regulator)
- ZFP91 (ZFP91 zinc finger protein, atypical E3 ubiquitin ligase)
- TNFRSF11A (TNF receptor superfamily member 11a)
- ASH1L (ASH1 like histone lysine methyltransferase)
- HIPK1 (homeodomain interacting protein kinase 1)
- SIN3A (SIN3 transcription regulator family member A)
- CCNJL (cyclin J like)
- MAPK6 (mitogen-activated protein kinase 6)
- ALMS1 (ALMS1 centrosome and basal body associated protein)
- RIT1 (Ras like without CAAX 1)
- SERPINB7 (serpin family B member 7)
- AS3MT (arsenite methyltransferase)
- ZNF728 (zinc finger protein 728)
- PPP6R3 (protein phosphatase 6 regulatory subunit 3)
- RER1 (retention in endoplasmic reticulum sorting receptor 1)
- CCNI (cyclin I)
- ANAPC10 (anaphase promoting complex subunit 10)
